MNXR104443: (R)-2-Hydroxyacid:NADP+ oxidoreductase

Reaction: H(+) (MNXM1) + 3-sulfopyruvate (MNXM594) + NADPH (MNXM738702) = NADP(+) (MNXM5) + (2S)-3-sulfolactate (MNXM90148)
Mass and charge balanced.
EC numbers: 1.1.1.272 (D-2-hydroxyacid dehydrogenase (NADP(+)))

The same reaction in each source database:
- BiGG SLDy: H+ + Nicotinamide adenine dinucleotide phosphate - reduced + 3-Sulfopyruvate = Nicotinamide adenine dinucleotide phosphate + Sl  L c
- KEGG R05694: (S)-3-Sulfolactate + NADP+ <=> 3-Sulfopyruvate + NADPH + H+
- SABIO-RK 5290: NADP+ + (S)-3-Sulfolactate = H+ + NADPH + 3-Sulfopyruvate
- ModelSEED rxn03964 ((R)-2-Hydroxyacid:NADP+ oxidoreductase; R05694): NADP + (S)-3-Sulfolactate = NADPH + H+ + 3-Sulfopyruvate
- ModelSEED rxn10602 (L-sulfolactate dehydrogenase (NADP+); SLDy): NADP + L-sulfolactate = NADPH + H+ + 3-Sulfopyruvate
